Organism: Sordaria macrospora (strain ATCC MYA-333 / DSM 997 / K(L3346) / K-hell)

Sub-pathway: L-ornithine and N-acetyl-L-glutamate from L-glutamate and N(2)-acetyl-L-ornithine (cyclic)
Step 1 of 1: Arginine biosynthesis bifunctional protein ArgJ, mitochondrial, gene SMAC_03990, UniProt D1ZHR9, EC 2.3.1.35, 2.3.1.1
  N(2)-acetyl-L-ornithine + L-glutamate = N-acetyl-L-glutamate + L-ornithine [RHEA:15349]
  L-glutamate + acetyl-CoA = N-acetyl-L-glutamate + CoA + H(+) [RHEA:24292]
  Location: Mitochondrion matrix
  Evidence for the pathway: by sequence model

Sub-pathway: N(2)-acetyl-L-ornithine from L-glutamate
Step 1 of 4: Arginine biosynthesis bifunctional protein ArgJ, mitochondrial, gene SMAC_03990, UniProt D1ZHR9, EC 2.3.1.35, 2.3.1.1
  N(2)-acetyl-L-ornithine + L-glutamate = N-acetyl-L-glutamate + L-ornithine [RHEA:15349]
  L-glutamate + acetyl-CoA = N-acetyl-L-glutamate + CoA + H(+) [RHEA:24292]
  Location: Mitochondrion matrix
  Evidence for the pathway: by sequence model

Pathway: L-arginine biosynthesis (amino-acid biosynthesis) in Sordaria macrospora (strain ATCC MYA-333 / DSM 997 / K(L3346) / K-hell).
